# BAIAP2
Type: protein
Organism: Homo sapiens
Identifier: Q9UQB8
Protein name: BAR/IMD domain-containing adapter protein 2

Targets:
1. BAIAP2 up-regulates Neurite_outgrowth (phenotype) (indirect). PMID 19171758
2. BAIAP2 up-regulates the activity of ENAH by binding. PMID 11696321
3. BAIAP2 up-regulates WASF1 by binding. PMID 11130076
4. BAIAP2 up-regulates the activity of WASF2 by binding. PMID 11130076